IDBG-408635: innate immunity interactions
Curated in InnateDB. Organism: Homo sapiens.

- IDBG-408635 interacts with CFH (transcriptional regulation; IDBG-408635 rna, CFH rna). enzymatic study, neuronal cell line, PMID 18801740
- IDBG-408635 interacts with IRAK1 (transcriptional regulation; IDBG-408635 rna). enzymatic study, embryonic kidney cell line, PMID 16885212
- IDBG-408635 interacts with IRF5 (transcriptional regulation; IDBG-408635 rna, IRF5 rna). enzymatic study, hepatoma cell line, PMID 19333922
- IDBG-408635 interacts with STAT1 (transcriptional regulation; IDBG-408635 rna, STAT1 rna). enzymatic study, hepatoma cell line, PMID 19333922
- IDBG-408635 interacts with TLR4 (transcriptional regulation; IDBG-408635 rna, TLR4 rna). enzymatic study, epithelial cell, cervical cancer cell line, PMID 21329689
- IDBG-408635 interacts with TRAF6 (transcriptional regulation; IDBG-408635 rna). enzymatic study, embryonic kidney cell line, PMID 16885212